Organism: Homo sapiens
Source: UbiBrowser, known E3 ligase substrates

Substrates (2):
- OPTN (optineurin): PMID 32014991
- ST7 (suppression of tumorigenicity 7): PMID 30945288

E3 family: DWD
E3 ubiquitin ligase: DCAF4 (DDB1 and CUL4 associated factor 4)
